Targets of GCR1 (part 2 of 2)
Saccharomyces cerevisiae S288C, Saccharomyces Genome Database

Regulator gene: YPL075W, transcription regulator GCR1

- OST1 (YJL002C), dolichyl-diphosphooligosaccharide--protein glycotransferase subunit OST1: microarray RNA expression level
- CCT8 (YJL008C), chaperonin-containing T-complex subunit CCT8: microarray RNA expression level
- YJL009W: microarray RNA expression level
- VTC4 (YJL012C), Vtc4p: microarray RNA expression level
- MAD3 (YJL013C), Mad3p: microarray RNA expression level
- CCT3 (YJL014W), chaperonin-containing T-complex subunit CCT3: microarray RNA expression level
- RNR2 (YJL026W), ribonucleotide-diphosphate reductase subunit RNR2: microarray RNA expression level
- GYP6 (YJL044C), GTPase-activating protein GYP6: microarray RNA expression level
- TDH1 (YJL052W), glyceraldehyde-3-phosphate dehydrogenase (phosphorylating) TDH1: chromatin immunoprecipitation-chip, cellular response to heat
- APQ13 (YJL075C), Apq13p: microarray RNA expression level
- PRY3 (YJL078C), Pry3p: microarray RNA expression level
- PHS1 (YJL097W), enoyl-CoA hydratase PHS1: microarray RNA expression level
- GSH1 (YJL101C), glutamate--cysteine ligase: microarray RNA expression level
- CCT7 (YJL111W), chaperonin-containing T-complex subunit CCT7: microarray RNA expression level
- PHO86 (YJL117W), Pho86p: microarray RNA expression level
- RPE1 (YJL121C), ribulose-phosphate 3-epimerase RPE1: microarray RNA expression level
- LCB3 (YJL134W), sphinganine kinase LCB3: microarray RNA expression level
- RPS21B (YJL136C), 40S ribosomal protein eS21 RPS21B: microarray RNA expression level
- GLG2 (YJL137C), glycogenin glucosyltransferase GLG2: microarray RNA expression level
- TIF2 (YJL138C), translation initiation factor eIF4A: microarray RNA expression level
- TIM17 (YJL143W), protein transporter TIM17: microarray RNA expression level
- CIS3 (YJL158C), Cis3p: microarray RNA expression level
- HSP150 (YJL159W), heat shock protein HSP150: microarray RNA expression level
- RPL17B (YJL177W), 60S ribosomal protein uL22 RPL17B: microarray RNA expression level
- BUD19 (YJL188C), Dubious open reading frame; unlikely to encode a functional protein, based on available experimental and comparative sequence data; not conserved in closely related Saccharomyces species; 88% of ORF overlaps the verified gene RPL39; diploid mutant displays a weak budding pattern phenotype in a systematic assay: microarray RNA expression level
- RPS22A (YJL190C), 40S ribosomal protein uS8 RPS22A: microarray RNA expression level
- RPS14B (YJL191W), 40S ribosomal protein uS11 RPS14B: microarray RNA expression level
- YJL193W, uncharacterized protein: microarray RNA expression level
- SUI2 (YJR007W), translation initiation factor eIF2 subunit alpha: microarray RNA expression level
- TDH2 (YJR009C), glyceraldehyde-3-phosphate dehydrogenase (phosphorylating) TDH2: microarray RNA expression level
- YJR015W, uncharacterized protein: microarray RNA expression level
- ILV3 (YJR016C), dihydroxy-acid dehydratase ILV3: microarray RNA expression level
- MDE1 (YJR024C), methylthioribulose 1-phosphate dehydratase MDE1: microarray RNA expression level
- URB2 (YJR041C), ribosome biogenesis protein URB2: microarray RNA expression level
- SSC1 (YJR045C), Hsp70 family ATPase SSC1: microarray RNA expression level
- ANB1 (YJR047C), translation elongation factor eIF-5A: microarray RNA expression level
- CCT5 (YJR064W), chaperonin-containing T-complex subunit CCT5: microarray RNA expression level
- LIA1 (YJR070C), deoxyhypusine monooxygenase: microarray RNA expression level
- CDC11 (YJR076C), septin CDC11: microarray RNA expression level
- RPL43B (YJR094W-A), 60S ribosomal protein eL43 RPL43B: microarray RNA expression level
- SOD1 (YJR104C), superoxide dismutase SOD1: microarray RNA expression level
- ADO1 (YJR105W), adenosine kinase: microarray RNA expression level
- STE24 (YJR117W), zinc metalloprotease: microarray RNA expression level
- RPS5 (YJR123W), 40S ribosomal protein uS7 RPS5: microarray RNA expression level
- YJR124C, uncharacterized protein: microarray RNA expression level
- TIM8 (YJR135W-A), protein transporter TIM8: microarray RNA expression level
- HOM6 (YJR139C), homoserine dehydrogenase: microarray RNA expression level
- PMT4 (YJR143C), dolichyl-phosphate-mannose-protein mannosyltransferase: microarray RNA expression level
- RPS4A (YJR145C), 40S ribosomal protein eS4 RPS4A: microarray RNA expression level
- HMS2 (YJR147W), Hms2p: microarray RNA expression level
- HXT16 (YJR158W), hexose transporter HXT16: microarray RNA expression level
- MET14 (YKL001C), adenylyl-sulfate kinase: microarray RNA expression level
- AUR1 (YKL004W), inositol phosphorylceramide synthase: microarray RNA expression level
- RPL14A (YKL006W), 60S ribosomal protein eL14 RPL14A: microarray RNA expression level
- CAP1 (YKL007W), Cap1p: microarray RNA expression level
- LAC1 (YKL008C), sphingosine N-acyltransferase LAC1: microarray RNA expression level
- MRT4 (YKL009W), ribosome assembly factor MRT4: microarray RNA expression level
- ATP7 (YKL016C), F1F0 ATP synthase subunit d: microarray RNA expression level
- MAE1 (YKL029C), malate dehydrogenase (oxaloacetate-decarboxylating): microarray RNA expression level
- YKL030W: microarray RNA expression level
- IXR1 (YKL032C), DNA-binding transcription repressor IXR1: microarray RNA expression level
- UGP1 (YKL035W), UTP glucose-1-phosphate uridylyltransferase: chromatin immunoprecipitation-chip, cellular response to heat
- DEF1 (YKL054C), DNA damage-responsive RNA polymerase-degradation factor DEF1: microarray RNA expression level
- TMA19 (YKL056C), Tma19p: microarray RNA expression level
- TOA2 (YKL058W), transcription initiation factor IIA subunit gamma: microarray RNA expression level
- FBA1 (YKL060C), fructose-bisphosphate aldolase FBA1: chromatin immunoprecipitation-chip, cellular response to heat; microarray RNA expression level
- TEF4 (YKL081W), translation elongation factor EF1B gamma: microarray RNA expression level
- CWP1 (YKL096W), Cwp1p: microarray RNA expression level
- CWP2 (YKL096W-A), Cwp2p: microarray RNA expression level
- SBA1 (YKL117W), Hsp90 cochaperone SBA1: microarray RNA expression level
- PGM1 (YKL127W), phosphoglucomutase PGM1: microarray RNA expression level
- NNR2 (YKL151C), NADHX dehydratase: microarray RNA expression level
- GPM1 (YKL152C), phosphoglycerate mutase GPM1: chromatin immunoprecipitation-chip, cellular response to heat; microarray RNA expression level
- YKL153W: microarray RNA expression level
- RPS27A (YKL156W), 40S ribosomal protein eS27 RPS27A: microarray RNA expression level
- PIR3 (YKL163W), beta-1,3-glucan linked protein: microarray RNA expression level
- PIR1 (YKL164C), beta-1,3-glucan linked protein: microarray RNA expression level
- RPL17A (YKL180W), 60S ribosomal protein uL22 RPL17A: microarray RNA expression level
- PRS1 (YKL181W), ribose phosphate diphosphokinase subunit PRS1: microarray RNA expression level
- FAS1 (YKL182W), tetrafunctional fatty acid synthase subunit FAS1: microarray RNA expression level
- DPH2 (YKL191W), 2-(3-amino-3-carboxypropyl)histidine synthase: microarray RNA expression level
- ACP1 (YKL192C), acyl carrier protein: microarray RNA expression level
- YKT6 (YKL196C), palmitoyltransferase YKT6: microarray RNA expression level
- URA1 (YKL216W), dihydroorotate dehydrogenase: microarray RNA expression level
- JEN1 (YKL217W), monocarboxylate/H+ symporter: chromatin immunoprecipitation-chip, cellular response to heat
- MRPL13 (YKR006C), mitochondrial 54S ribosomal protein mL50 MRPL13: microarray RNA expression level
- GCN3 (YKR026C), translation initiation factor eIF2B subunit alpha: microarray RNA expression level
- NAP1 (YKR048C), histone chaperone NAP1: microarray RNA expression level
- RPS21A (YKR057W), 40S ribosomal protein eS21 RPS21A: microarray RNA expression level
- TIF1 (YKR059W), translation initiation factor eIF4A: microarray RNA expression level
- PAM17 (YKR065C), Pam17p: microarray RNA expression level
- PTR2 (YKR093W), Ptr2p: microarray RNA expression level
- RPL40B (YKR094C), ubiquitin-60S ribosomal protein eL40 RPL40B fusion protein: microarray RNA expression level
- DPS1 (YLL018C), aspartate--tRNA ligase DPS1: microarray RNA expression level
- SSA2 (YLL024C), Hsp70 family chaperone SSA2: microarray RNA expression level
- RIX7 (YLL034C), putative AAA family ATPase RIX7: microarray RNA expression level
- SDH2 (YLL041C), succinate dehydrogenase iron-sulfur protein subunit SDH2: microarray RNA expression level
- YLL044W: microarray RNA expression level
- RPL8B (YLL045C), 60S ribosomal protein eL8 RPL8B: microarray RNA expression level
- LDB18 (YLL049W), Ldb18p: microarray RNA expression level
- AAT2 (YLR027C), aspartate transaminase AAT2: microarray RNA expression level
- RPL15A (YLR029C), 60S ribosomal protein eL15 RPL15A: microarray RNA expression level
- COX12 (YLR038C), cytochrome c oxidase subunit VIb: microarray RNA expression level
- PDC1 (YLR044C), indolepyruvate decarboxylase 1: chromatin immunoprecipitation-chip; microarray RNA expression level
- RPS0B (YLR048W), 40S ribosomal protein uS2 RPS0B: microarray RNA expression level
- ERG3 (YLR056W), C-5 sterol desaturase: microarray RNA expression level
- SHM2 (YLR058C), glycine hydroxymethyltransferase SHM2: microarray RNA expression level
- FRS1 (YLR060W), phenylalanine--tRNA ligase subunit beta: microarray RNA expression level
- RPL22A (YLR061W), 60S ribosomal protein eL22 RPL22A: microarray RNA expression level
- BUD28 (YLR062C), Dubious open reading frame; unlikely to encode a functional protein, based on available experimental and comparative sequence data; not conserved in closely related Saccharomyces species; 98% of ORF overlaps the verified gene RPL22A; diploid mutant displays a weak budding pattern phenotype in a systematic assay: microarray RNA expression level
- RPL10 (YLR075W), 60S ribosomal protein uL16 RPL10: microarray RNA expression level
- YLR076C: microarray RNA expression level
- REA1 (YLR106C), AAA family ATPase midasin: microarray RNA expression level
- CCW12 (YLR110C), Ccw12p: microarray RNA expression level
- PDC5 (YLR134W), indolepyruvate decarboxylase 5: microarray RNA expression level
- STM1 (YLR150W), Stm1p: microarray RNA expression level
- YLR162W, uncharacterized protein: microarray RNA expression level
- RRT15 (YLR162W-A), Rrt15p: microarray RNA expression level
- RPS31 (YLR167W), ubiquitin-40S ribosomal protein eS31 RPS31 fusion protein: microarray RNA expression level
- DPH5 (YLR172C), diphthine synthase: microarray RNA expression level
- CBF5 (YLR175W), pseudouridine synthase CBF5: microarray RNA expression level
- SAM1 (YLR180W), methionine adenosyltransferase SAM1: microarray RNA expression level
- RPL37A (YLR185W), 60S ribosomal protein eL37 RPL37A: microarray RNA expression level
- NCW2 (YLR194C), Ncw2p: microarray RNA expression level
- PWP1 (YLR196W), rRNA-processing protein PWP1: microarray RNA expression level
- NOP56 (YLR197W), snoRNP complex protein NOP56: microarray RNA expression level
- SEC13 (YLR208W), GTPase-activating protein SEC13: microarray RNA expression level
- TUB4 (YLR212C), gamma-tubulin: microarray RNA expression level
- FRE1 (YLR214W), ferric/cupric-chelate reductase: microarray RNA expression level
- YEF3 (YLR249W), translation elongation factor EF-3: microarray RNA expression level
- YLR257W, uncharacterized protein: microarray RNA expression level
- HSP60 (YLR259C), chaperone ATPase HSP60: microarray RNA expression level
- RPS28B (YLR264W), 40S ribosomal protein eS28 RPS28B: microarray RNA expression level
- CTS1 (YLR286C), chitinase: microarray RNA expression level
- RPS30A (YLR287C-A), 40S ribosomal protein eS30 RPS30A: microarray RNA expression level
- GSP1 (YLR293C), Ran GTPase GSP1: microarray RNA expression level
- EXG1 (YLR300W), glucan 1,3-beta-glucosidase: microarray RNA expression level
- ACO1 (YLR304C), aconitate hydratase ACO1: microarray RNA expression level
- YLR317W: microarray RNA expression level
- RPL38 (YLR325C), 60S ribosomal protein eL38 RPL38: microarray RNA expression level
- TMA10 (YLR327C), Tma10p: microarray RNA expression level
- RPS25B (YLR333C), 40S ribosomal protein eS25 RPS25B: microarray RNA expression level
- YLR339C: microarray RNA expression level
- RPP0 (YLR340W), 60S ribosomal protein uL10 RPP0: microarray RNA expression level
- FKS1 (YLR342W), 1,3-beta-D-glucan synthase: microarray RNA expression level
- RPL26A (YLR344W), 60S ribosomal protein uL24 RPL26A: microarray RNA expression level
- DIC1 (YLR348C), Dic1p: microarray RNA expression level
- YLR349W: microarray RNA expression level
- ILV5 (YLR355C), ketol-acid reductoisomerase: microarray RNA expression level
- ADE13 (YLR359W), adenylosuccinase ADE13: microarray RNA expression level
- RPS22B (YLR367W), 40S ribosomal protein uS8 RPS22B: microarray RNA expression level
- ELO3 (YLR372W), fatty acid elongase ELO3: microarray RNA expression level
- SEC61 (YLR378C), translocon subunit SEC61: microarray RNA expression level
- YLR379W: microarray RNA expression level
- RPS29A (YLR388W), 40S ribosomal protein uS14 RPS29A: microarray RNA expression level
- CCW14 (YLR390W-A), Ccw14p: microarray RNA expression level
- AFG2 (YLR397C), AAA family ATPase AFG2: microarray RNA expression level
- YLR410W-A, gag protein: microarray RNA expression level
- INA1 (YLR413W), Ina1p: microarray RNA expression level
- CAR2 (YLR438W), ornithine-oxo-acid transaminase: microarray RNA expression level
- RPS1A (YLR441C), 40S ribosomal protein eS1 RPS1A: microarray RNA expression level
- VMA6 (YLR447C), H(+)-transporting V0 sector ATPase subunit d: microarray RNA expression level
- RPL6B (YLR448W), 60S ribosomal protein eL6 RPL6B: microarray RNA expression level
- GAB1 (YLR459W), GPI-anchor transamidase subunit GAB1: microarray RNA expression level
- YLR462W, uncharacterized protein: microarray RNA expression level
- YLR464W, uncharacterized protein: microarray RNA expression level
- BSC3 (YLR465C), Dubious open reading frame; unlikely to encode a functional protein, based on available experimental and comparative sequence data; not conserved in closely related Saccharomyces species; 100% of YLR465C overlaps the uncharacterized ORF YLR464W and 86% of YLR465C overlaps the verified gene YRF1-4: microarray RNA expression level
- YRF1-4 (YLR466W), Y' element ATP-dependent helicase protein 1 copy 4: microarray RNA expression level
- YAP1 (YML007W), DNA-binding transcription factor YAP1: microarray RNA expression level
- ERG6 (YML008C), sterol 24-C-methyltransferase: microarray RNA expression level
- ERV25 (YML012W), Erv25p: microarray RNA expression level
- APT1 (YML022W), adenine phosphoribosyltransferase APT1: microarray RNA expression level
- RPS17A (YML024W), 40S ribosomal protein eS17 RPS17A: microarray RNA expression level
- TSA1 (YML028W), thioredoxin peroxidase TSA1: microarray RNA expression level
- GSF2 (YML048W), Gsf2p: microarray RNA expression level
- SUR7 (YML052W), Sur7p: microarray RNA expression level
- RPS1B (YML063W), 40S ribosomal protein eS1 RPS1B: microarray RNA expression level
- RPL6A (YML073C), 60S ribosomal protein eL6 RPL6A: microarray RNA expression level
- CPR3 (YML078W), peptidylprolyl isomerase CPR3: microarray RNA expression level
- TUB1 (YML085C), alpha-tubulin TUB1: microarray RNA expression level
- PRE8 (YML092C), proteasome core particle subunit alpha 2: microarray RNA expression level
- URA5 (YML106W), orotate phosphoribosyltransferase URA5: microarray RNA expression level
- PML39 (YML107C), Pml39p: microarray RNA expression level
- PGA3 (YML125C), cytochrome-b5 reductase: microarray RNA expression level
- ERG13 (YML126C), hydroxymethylglutaryl-CoA synthase: microarray RNA expression level
- PLB2 (YMR006C), lysophospholipase: microarray RNA expression level
- HXT2 (YMR011W), hexose transporter HXT2: microarray RNA expression level
- ERG5 (YMR015C), C-22 sterol desaturase: microarray RNA expression level
- FMS1 (YMR020W), polyamine oxidase: microarray RNA expression level
- CCS1 (YMR038C), copper chaperone CCS1: microarray RNA expression level
- YMR046C, gag protein: microarray RNA expression level
- FET3 (YMR058W), ferroxidase FET3: microarray RNA expression level
- YMR085W, uncharacterized protein: microarray RNA expression level
- NPL6 (YMR091C), Npl6p: microarray RNA expression level
- SNO1 (YMR095C), putative pyridoxal 5'-phosphate synthase: microarray RNA expression level
- SNZ1 (YMR096W), pyridoxine biosynthesis protein SNZ1: microarray RNA expression level
- YMR099C, glucose-6-phosphate 1-epimerase: microarray RNA expression level
- PGM2 (YMR105C), phosphoglucomutase PGM2: microarray RNA expression level
- SPG4 (YMR107W), Spg4p: microarray RNA expression level
- ASC1 (YMR116C), 40S ribosomal protein RACK1 ASC1: microarray RNA expression level
- ADE17 (YMR120C), bifunctional phosphoribosylaminoimidazolecarboxamide formyltransferase/IMP cyclohydrolase ADE17: microarray RNA expression level
- RPL15B (YMR121C), 60S ribosomal protein eL15 RPL15B: microarray RNA expression level
- PKR1 (YMR123W), Pkr1p: microarray RNA expression level
- DPI35 (YMR130W), Dpi35p: microarray RNA expression level
- RPL13B (YMR142C), 60S ribosomal protein eL13 RPL13B: microarray RNA expression level
- TIF34 (YMR146C), translation initiation factor eIF3 subunit i: microarray RNA expression level
- SWP1 (YMR149W), dolichyl-diphosphooligosaccharide-protein glycotransferase: microarray RNA expression level
- HSC82 (YMR186W), Hsp90 family chaperone HSC82: microarray RNA expression level
- ERG2 (YMR202W), C-8 sterol isomerase ERG2: microarray RNA expression level
- TOM40 (YMR203W), TOM complex pore protein TOM40: microarray RNA expression level
- PFK2 (YMR205C), 6-phosphofructokinase subunit beta: chromatin immunoprecipitation-chip, cellular response to heat; microarray RNA expression level
- GUA1 (YMR217W), GMP synthase (glutamine-hydrolyzing): microarray RNA expression level
- RPS10B (YMR230W), 40S ribosomal protein eS10 RPS10B: microarray RNA expression level
- RNA1 (YMR235C), GTPase-activating protein RNA1: microarray RNA expression level
- RNT1 (YMR239C), ribonuclease III: microarray RNA expression level
- RPL20A (YMR242C), 60S ribosomal protein eL20 RPL20A: microarray RNA expression level
- ZRC1 (YMR243C), Zn(2+) transporter ZRC1: microarray RNA expression level
- ADH2 (YMR303C), alcohol dehydrogenase ADH2: microarray RNA expression level
- SCW10 (YMR305C), putative family 17 glucosidase: microarray RNA expression level
- GAS1 (YMR307W), 1,3-beta-glucanosyltransferase GAS1: microarray RNA expression level
- NIP1 (YMR309C), translation initiation factor eIF3 core subunit c: microarray RNA expression level
- ADH6 (YMR318C), NADP-dependent alcohol dehydrogenase: microarray RNA expression level
- PYP1 (YNL010W), putative phosphoric monoester hydrolase: microarray RNA expression level
- HHF2 (YNL030W), histone H4: microarray RNA expression level
- NCE103 (YNL036W), carbonate dehydratase NCE103: microarray RNA expression level
- SUN4 (YNL066W), putative glucosidase SUN4: microarray RNA expression level
- RPL9B (YNL067W), 60S ribosomal protein uL6 RPL9B: microarray RNA expression level
- RPL16B (YNL069C), 60S ribosomal protein uL13 RPL16B: microarray RNA expression level
- RNH201 (YNL072W), ribonuclease H2 catalytic subunit RNH201: microarray RNA expression level
- MKT1 (YNL085W), Mkt1p: microarray RNA expression level
- RPS7B (YNL096C), 40S ribosomal protein eS7 RPS7B: microarray RNA expression level
- TOM22 (YNL131W), Tom22p: microarray RNA expression level
- FPR1 (YNL135C), peptidylprolyl isomerase FPR1: microarray RNA expression level
- YGP1 (YNL160W), Ygp1p: microarray RNA expression level
- RPL42A (YNL162W), 60S ribosomal protein eL42 RPL42A: microarray RNA expression level
- RHO5 (YNL180C), Rho family GTPase RHO5: microarray RNA expression level
- ZWF1 (YNL241C), glucose-6-phosphate dehydrogenase: microarray RNA expression level
- GIS2 (YNL255C), mRNA-binding translational activator GIS2: microarray RNA expression level
- RPL18B (YNL301C), 60S ribosomal protein eL18 RPL18B: microarray RNA expression level
- RPS19B (YNL302C), 40S ribosomal protein eS19 RPS19B: microarray RNA expression level
- EGT2 (YNL327W), Egt2p: microarray RNA expression level
- CIT1 (YNR001C), citrate (Si)-synthase CIT1: microarray RNA expression level
- YNR021W, uncharacterized protein: microarray RNA expression level
- MVD1 (YNR043W), diphosphomevalonate decarboxylase MVD1: microarray RNA expression level
- LYS9 (YNR050C), saccharopine dehydrogenase (NADP+, L-glutamate-forming): microarray RNA expression level
- NOG2 (YNR053C), putative GTPase NOG2: microarray RNA expression level
- BIO5 (YNR056C), Bio5p: microarray RNA expression level
- IZH2 (YOL002C), PAQR-type receptor: microarray RNA expression level
- HTZ1 (YOL012C), histone H2AZ: microarray RNA expression level
- YOL014W, uncharacterized protein: microarray RNA expression level
- YOL037C: microarray RNA expression level
- RPP2A (YOL039W), ribosomal protein P2 RPP2A: microarray RNA expression level
- RPS15 (YOL040C), 40S ribosomal protein uS19 RPS15: microarray RNA expression level
- DDR2 (YOL052C-A), Ddr2p: microarray RNA expression level
- ADH1 (YOL086C), alcohol dehydrogenase ADH1: chromatin immunoprecipitation-chip, cellular response to heat; microarray RNA expression level
- MPD2 (YOL088C), protein disulfide isomerase MPD2: microarray RNA expression level
- YPQ1 (YOL092W), cationic amino acid transporter: microarray RNA expression level
- WRS1 (YOL097C), tryptophan--tRNA ligase WRS1: microarray RNA expression level
- NDJ1 (YOL104C), Ndj1p: microarray RNA expression level
- ZEO1 (YOL109W), Zeo1p: microarray RNA expression level
- MDY2 (YOL111C), Mdy2p: microarray RNA expression level
- RPL18A (YOL120C), 60S ribosomal protein eL18 RPL18A: microarray RNA expression level
- RPS19A (YOL121C), 40S ribosomal protein eS19 RPS19A: microarray RNA expression level
- HRP1 (YOL123W), Hrp1p: microarray RNA expression level
- RPL25 (YOL127W), 60S ribosomal protein uL23 RPL25: microarray RNA expression level
- VPS68 (YOL129W), Vps68p: microarray RNA expression level
- CDC33 (YOL139C), translation initiation factor eIF4E: microarray RNA expression level
- GRE2 (YOL151W), methylglyoxal reductase (NADPH-dependent) GRE2: microarray RNA expression level
- ENB1 (YOL158C), Enb1p: microarray RNA expression level
- HSP10 (YOR020C), Hsp10p: microarray RNA expression level
- RPL3 (YOR063W), 60S ribosomal protein uL3 RPL3: microarray RNA expression level
- RKI1 (YOR095C), ribose-5-phosphate isomerase RKI1: microarray RNA expression level
- SPR1 (YOR190W), glucan 1,3-beta-glucosidase: microarray RNA expression level
- MCA1 (YOR197W), Ca(2+)-dependent cysteine protease MCA1: microarray RNA expression level
- WTM1 (YOR230W), transcriptional modulator: microarray RNA expression level
- MGE1 (YOR232W), mitochondrial nucleotide exchange factor MGE1: microarray RNA expression level
- RPL33B (YOR234C), 60S ribosomal protein eL33 RPL33B: microarray RNA expression level
- SRL1 (YOR247W), Srl1p: microarray RNA expression level
- YOR248W: microarray RNA expression level
- SEC63 (YOR254C), protein-transporting protein SEC63: microarray RNA expression level
- FSF1 (YOR271C), Fsf1p: microarray RNA expression level
- CAF20 (YOR276W), Caf20p: microarray RNA expression level
- FSH3 (YOR280C), putative serine hydrolase: microarray RNA expression level
- RPS10A (YOR293W), 40S ribosomal protein eS10 RPS10A: microarray RNA expression level
- MBF1 (YOR298C-A), multiprotein-bridging factor 1: microarray RNA expression level
- YOR302W, uncharacterized protein: microarray RNA expression level
- CPA1 (YOR303W), carbamoyl-phosphate synthase (glutamine-hydrolyzing) CPA1: microarray RNA expression level
- MCH5 (YOR306C), riboflavin transporter: microarray RNA expression level
- YOR309C: microarray RNA expression level
- NOP58 (YOR310C), RNA-processing protein NOP58: microarray RNA expression level
- RPL20B (YOR312C), 60S ribosomal protein eL20 RPL20B: microarray RNA expression level
- FAA1 (YOR317W), long-chain fatty acid-CoA ligase FAA1: microarray RNA expression level
- PRO2 (YOR323C), glutamate-5-semialdehyde dehydrogenase: microarray RNA expression level
- YOR331C: microarray RNA expression level
- VMA4 (YOR332W), H(+)-transporting V1 sector ATPase subunit E: microarray RNA expression level
- TYE7 (YOR344C), Tye7p: microarray RNA expression level
- RPS12 (YOR369C), 40S ribosomal protein eS12 RPS12: microarray RNA expression level
- ALD4 (YOR374W), aldehyde dehydrogenase (NADP(+)) ALD4: microarray RNA expression level
- YOR385W, uncharacterized protein: microarray RNA expression level
- CIP1 (YPL014W), Cip1p: microarray RNA expression level
- HST2 (YPL015C), histone deacetylase HST2: microarray RNA expression level
- VTC3 (YPL019C), vacuolar transporter chaperone: microarray RNA expression level
- SKS1 (YPL026C), putative serine/threonine protein kinase SKS1: microarray RNA expression level
- ERG10 (YPL028W), acetyl-CoA C-acetyltransferase: microarray RNA expression level
- GRX5 (YPL059W), monothiol glutaredoxin GRX5: microarray RNA expression level
- ALD6 (YPL061W), aldehyde dehydrogenase (NADP(+)) ALD6: microarray RNA expression level
- GCR1 (YPL075W), transcription regulator GCR1: chromatin immunoprecipitation-chip, cellular response to heat
- RPL21B (YPL079W), 60S ribosomal protein eL21 RPL21B: microarray RNA expression level
- RPS9A (YPL081W), 40S ribosomal protein uS4 RPS9A: microarray RNA expression level
- RPS6A (YPL090C), 40S ribosomal protein eS6 RPS6A: microarray RNA expression level
- SEC62 (YPL094C), Sec63 complex subunit SEC62: microarray RNA expression level
- SSE1 (YPL106C), adenyl-nucleotide exchange factor SSE1: microarray RNA expression level
- RPL5 (YPL131W), 60S ribosomal protein uL18 RPL5: microarray RNA expression level
- RPL33A (YPL143W), 60S ribosomal protein eL33 RPL33A: microarray RNA expression level
- YPL197C: microarray RNA expression level
- RPL7B (YPL198W), 60S ribosomal protein uL30 RPL7B: microarray RNA expression level
- SAR1 (YPL218W), Arf family GTPase SAR1: microarray RNA expression level
- RPL1A (YPL220W), 60S ribosomal protein uL1 RPL1A: microarray RNA expression level
- CHP1 (YPL225W), ribosome-associated Tef1p biogenesis chaperone CHP1: microarray RNA expression level
- FAS2 (YPL231W), trifunctional fatty acid synthase subunit FAS2: microarray RNA expression level
- VMA11 (YPL234C), H(+)-transporting V0 sector ATPase subunit c': microarray RNA expression level
- SUI3 (YPL237W), translation initiation factor eIF2 subunit beta: microarray RNA expression level
- RPL36B (YPL249C-A), 60S ribosomal protein eL36 RPL36B: microarray RNA expression level
- DIP5 (YPL265W), dicarboxylic amino acid permease: microarray RNA expression level
- SAM4 (YPL273W), S-adenosylmethionine-homocysteine S-methyltransferase SAM4: microarray RNA expression level
- AIM45 (YPR004C), Aim45p: microarray RNA expression level
- SUT2 (YPR009W), Sut2p: microarray RNA expression level
- YOP1 (YPR028W), Yop1p: microarray RNA expression level
- TIF5 (YPR041W), translation initiation factor eIF5: microarray RNA expression level
- RPL43A (YPR043W), 60S ribosomal protein eL43 RPL43A: microarray RNA expression level
- OPI11 (YPR044C), Dubious open reading frame; unlikely to encode a functional protein, based on available experimental and comparative sequence data; largely overlaps verified gene RPL43A/YPR043W; deletion confers sensitivity to GSAO: microarray RNA expression level
- NHP6A (YPR052C), high-mobility group nucleosome-binding protein: microarray RNA expression level
- SPE3 (YPR069C), spermidine synthase: microarray RNA expression level
- TKL1 (YPR074C), transketolase TKL1: microarray RNA expression level
- YPR136C: microarray RNA expression level
